Pathway figure: Multiple Faces of the MRN Complex: Roles in Medulloblastoma and Beyond
Paper: The Multiple Faces of the MRN Complex: Roles in Medulloblastoma and Beyond. Marialaura Petroni, et al. Cancers (Basel). 2023 Jul;15(14):3599. PMC10377613, F5

Caption: How MRN expression/activity may affect tumor initiation and progression. (a) In healthy cells, MRN complex mitigates physiological RS. In the presence of MRN haploinsufficiency, RS increases favoring DSB accumulation. Contextually, the DNA repair pathway and p53 functions are defected, contributing to a further increase DSBs in a context permissive to cell survival. This condition may lead to genome instability favoring the selection of tumor-initiating cells. (b) In full brown cancer cells, the MRN complex counteracts the oncogene/therapy-induced RS. Here, MRN complex targeting increases RS-induced DSBs and impairs their repair. Thus, the high levels of DSBs become incompatible with cell survival, favoring tumor regression. The figure was created with Biorender.com.
